NADP+ + Cholesterol = NADPH + 7-Dehydro-cholesterol ( Steroids metabolism )

Organism: Homo sapiens
Source: INOH (Pathway Commons 12) MI0036748

Steps:

Step 1: Oxidation/reduction
Reaction: NADP+ + 7-Dehydro-cholesterol <=> Cholesterol + NADPH
Takes place in: cell
Enzyme or catalyst: DHCR7
Where:
  7-Dehydro-cholesterol = cholesta-5,7-dien-3beta-ol
Follows, from another pathway: NADPH + Cholesterol + O2 = NADP+ + 7-Hydroxy-cholesterol + H2O ( Steroids metabolism )

Genes (1): DHCR7